A compound

## Properties
  Formula: C24H29N4O15P
  Exact mass: 644.1367
  Mol weight: 644.48

## Reactions
  Coenzyme F420-0 + GTP + L-Glutamate <=> this compound + GDP + Orthophosphate (R09399, EC 6.3.2.31)
  this compound + GTP + L-Glutamate <=> Coenzyme F420 + GDP + Orthophosphate (R09400, EC 6.3.2.34)

## Pathways
  Methane metabolism (map00680)
  Metabolic pathways (map01100)
  Microbial metabolism in diverse environments (map01120)
  Biosynthesis of cofactors (map01240)

## Modules
  F420 biosynthesis, archaea (M00378)

The compound described above: Coenzyme F420-1
KEGG compound C19152

## Cross-references
  PubChem: 124489824
